# fabI

Organism: Bacillus subtilis 168
Source: DBTBS 4.1

Genes
Genes Synonyms Direction Genome position Function COG ID
fabI yjbW + 1247788..1248564 COG0623I

Operon evidence: Genome analysis
Reference: Schujman GE, et al. (2003)

Promoters

Binding factor Regulation Location Absolute position Binding seq.(cis-element) Experimental evidence
YlpC Negative ND 1247680..1247740 GCGTTTGCTACGGTATGCGCTTTTCATCTGGACAAGGTTATGATATGATAGGAATTAAGAT Schujman GE, et al. (2003): DB RG AR

Terminator

Terminator sequence Absolute position Position from stop codon Free energy [kcal/mol] Downstream of
ATCTATATCAAGCAATCCCGAATAGGGATTGCTTTTTTATTTCTTCT
           >>>>>>>>     <<<<<<<<
1248581..1248601
17..37
-15.8
fabI
